RHEA:36791: N(omega)-hydroxy-L-arginine amidinohydrolase

Enzyme classification: EC 3.5.3.25, N(omega)-hydroxy-L-arginine amidinohydrolase
Equation: N(omega)-hydroxy-L-arginine + H2O = hydroxyurea + L-ornithine
Left side:
- N(omega)-hydroxy-L-arginine [N5-[(hydroxyamino)(imino)methyl]-L-ornithinium(1+)]: CHEBI:60107; formula C6H15N4O3, charge 1; SMILES [NH2+]=C(NO)NCCC[C@H]([NH3+])C(=O)[O-]
- H2O [water]: CHEBI:15377; formula H2O, charge 0; SMILES O
Right side:
- hydroxyurea: CHEBI:44423; formula CH4N2O2, charge 0; SMILES NC(=O)NO
- L-ornithine [L-ornithinium(1+)]: CHEBI:46911; formula C5H13N2O2, charge 1; SMILES [NH3+]CCC[C@H]([NH3+])C(=O)[O-]
Reaction SMILES (left to right): [NH2+]=C(NO)NCCC[C@H]([NH3+])C(=O)[O-].[H]O[H]>>NC(=O)NO.[NH3+]CCC[C@H]([NH3+])C(=O)[O-]
Status: approved, chemically balanced.
Cross-references: MetaCyc RXN-14457; KEGG R10466

Enzymes curated in Swiss-Prot (1 proteins, 1 organisms):
- Streptomyces lavendulae: dcsB, N(omega)-hydroxy-L-arginine amidinohydrolase (D2Z025; experimental; PMID:22547619)

Literature: PMID:20086163, PMID:23529730, PMID:22547619
